Receptor: Cd180
Organism: Mus musculus
Protein name: CD180 antigen

Ligands in cell-cell communication lists:
Ly86 (Lymphocyte antigen 86): listed by Baccin 2020, Cain 2020, LIANA mouse consensus, OmniPath ligrecextra, Skelly 2018; secreted ligand; curators' verdict: incorrect; PMID 21857663, 9763566, 21959264, 9686597
Lgals9 (Galectin-9): listed by ConnectomeDB2025; PMID 34369876